BZS1 regulon
Arabidopsis thaliana, AGRIS AtRegNet

Regulator gene: AT4G39070, B-box zinc finger family protein

Targets (1):
- PHB (AT2G34710), Homeobox-leucine zipper family protein / lipid-binding START domain-containing protein: direct, Taylor-Teeples et al. 2014, PMID 25533953
